oleate biosynthesis IV (anaerobic) (MetaCyc pathway; reactions matched in BKMS-react)

1. (3Z)-dodec-3-enoyl-[acp] + malonyl-[acp] + H+ = (5Z)-3-oxo-tetradec-5-enoyl-[acp] + soluble [acyl-carrier protein] + CO2
   enzyme: beta-ketoacyl-[acyl-carrier-protein] synthase II (EC 2.3.1.179) [Escherichia coli K-12 fabF; Bacillus subtilis subsp. subtilis str. 168 fabF]; beta-ketoacyl-[acyl-carrier-protein] synthase I (EC 2.3.1.41) [Homo sapiens FASN, OXSM; Mus musculus Fasn, Oxsm; Saccharomyces cerevisiae S288C CEM1, FAS2; Escherichia coli K-12 fabB; Arabidopsis thaliana KAS1, KAS2, KAS]
   note: natural substrates, generic, protein
   ids: MetaCyc RXN-16615
2. (5Z)-tetradec-5-enoyl-[acp] + malonyl-[acp] + H+ = (7Z)-3-oxo-hexadec-7-enoyl-[acp] + soluble [acyl-carrier protein] + CO2
   enzyme: beta-ketoacyl-[acyl-carrier-protein] synthase II (EC 2.3.1.179) [Escherichia coli K-12 fabF; Bacillus subtilis subsp. subtilis str. 168 fabF]; beta-ketoacyl-[acyl-carrier-protein] synthase I (EC 2.3.1.41) [Homo sapiens FASN, OXSM; Mus musculus Fasn, Oxsm; Saccharomyces cerevisiae S288C CEM1, FAS2; Escherichia coli K-12 fabB; Arabidopsis thaliana KAS1, KAS2, KAS]
   note: natural substrates, generic, protein
   ids: MetaCyc RXN-16621
3. (7Z)-hexadec-7-enoyl-[acp] + malonyl-[acp] + H+ = (9Z)-3-oxo-octadec-9-enoyl-[acp] + soluble [acyl-carrier protein] + CO2
   enzyme: beta-ketoacyl-[acyl-carrier-protein] synthase II (EC 2.3.1.179) [Escherichia coli K-12 fabF; Bacillus subtilis subsp. subtilis str. 168 fabF]; beta-ketoacyl-[acyl-carrier-protein] synthase I (EC 2.3.1.41) [Homo sapiens FASN, OXSM; Mus musculus Fasn, Oxsm; Saccharomyces cerevisiae S288C CEM1, FAS2; Escherichia coli K-12 fabB; Arabidopsis thaliana KAS1, KAS2, KAS]
   note: natural substrates, generic, protein
   ids: MetaCyc RXN-16625
4. (3R,5Z)-3-hydroxy-tetradec-5-enoyl-[acp] + NADP+ = (5Z)-3-oxo-tetradec-5-enoyl-[acp] + NADPH + H+
   enzyme: 3-oxoacyl-[acyl-carrier-protein] reductase (EC 1.1.1.100) [Homo sapiens CBR4, FASN; Mus musculus Cbr4, Fasn; Saccharomyces cerevisiae S288C OAR1, FAS2; Escherichia coli K-12 fabG; Arabidopsis thaliana At1g24360; Bacillus subtilis subsp. subtilis str. 168 fabG]
   note: natural substrates
   ids: MetaCyc RXN-16616
5. (3R,5Z)-3-hydroxy-tetradec-5-enoyl-[acp] = (2E,5Z)-tetradeca-2,5-dienoyl-[acp] + H2O
   enzyme: 3-hydroxyacyl-[acyl-carrier-protein] dehydratase (EC 4.2.1.59) [Homo sapiens FASN, HTD2; Mus musculus Fasn; Saccharomyces cerevisiae S288C FAS1; Escherichia coli K-12 fabA, fabZ; Arabidopsis thaliana MTHD; Bacillus subtilis subsp. subtilis str. 168 fabZ]
   note: natural substrates
   ids: MetaCyc RXN-16619
6. (5Z)-tetradec-5-enoyl-[acp] + NAD+ = (2E,5Z)-tetradeca-2,5-dienoyl-[acp] + NADH + H+
   enzyme: enoyl-[acyl-carrier-protein] reductase (NADH) (EC 1.3.1.9) [Saccharomyces cerevisiae S288C FAS1; Escherichia coli K-12 fabI; Arabidopsis thaliana MOD1; Bacillus subtilis subsp. subtilis str. 168 fabI]
   note: natural substrates
   ids: MetaCyc RXN-16620
7. (3R,7Z)-3-hydroxy-hexadec-7-enoyl-[acp] + NADP+ = (7Z)-3-oxo-hexadec-7-enoyl-[acp] + NADPH + H+
   enzyme: 3-oxoacyl-[acyl-carrier-protein] reductase (EC 1.1.1.100) [Homo sapiens CBR4, FASN; Mus musculus Cbr4, Fasn; Saccharomyces cerevisiae S288C OAR1, FAS2; Escherichia coli K-12 fabG; Arabidopsis thaliana At1g24360; Bacillus subtilis subsp. subtilis str. 168 fabG]
   note: natural substrates
   ids: MetaCyc RXN-16622
8. (3R,7Z)-3-hydroxy-hexadec-7-enoyl-[acp] = (2E,7Z)-hexadeca-2,7-dienoyl-[acp] + H2O
   enzyme: 3-hydroxyacyl-[acyl-carrier-protein] dehydratase (EC 4.2.1.59) [Homo sapiens FASN, HTD2; Mus musculus Fasn; Saccharomyces cerevisiae S288C FAS1; Escherichia coli K-12 fabA, fabZ; Arabidopsis thaliana MTHD; Bacillus subtilis subsp. subtilis str. 168 fabZ]
   note: natural substrates
   ids: MetaCyc RXN-16623
9. (7Z)-hexadec-7-enoyl-[acp] + NAD+ = (2E,7Z)-hexadeca-2,7-dienoyl-[acp] + NADH + H+
   enzyme: enoyl-[acyl-carrier-protein] reductase (NADH) (EC 1.3.1.9) [Saccharomyces cerevisiae S288C FAS1; Escherichia coli K-12 fabI; Arabidopsis thaliana MOD1; Bacillus subtilis subsp. subtilis str. 168 fabI]
   note: natural substrates
   ids: MetaCyc RXN-16624
10. (3R,9Z)-3-hydroxy-octadec-9-enoyl-[acp] + NADP+ = (9Z)-3-oxo-octadec-9-enoyl-[acp] + NADPH + H+
   enzyme: 3-oxoacyl-[acyl-carrier-protein] reductase (EC 1.1.1.100) [Homo sapiens CBR4, FASN; Mus musculus Cbr4, Fasn; Saccharomyces cerevisiae S288C OAR1, FAS2; Escherichia coli K-12 fabG; Arabidopsis thaliana At1g24360; Bacillus subtilis subsp. subtilis str. 168 fabG]
   note: natural substrates
   ids: MetaCyc RXN-16626
11. (3R,9Z)-3-hydroxy-octadec-9-enoyl-[acp] = (2E,9Z)-octadeca-2,9-dienoyl-[acp] + H2O
   enzyme: 3-hydroxyacyl-[acyl-carrier-protein] dehydratase (EC 4.2.1.59) [Homo sapiens FASN, HTD2; Mus musculus Fasn; Saccharomyces cerevisiae S288C FAS1; Escherichia coli K-12 fabA, fabZ; Arabidopsis thaliana MTHD; Bacillus subtilis subsp. subtilis str. 168 fabZ]
   note: natural substrates
   ids: MetaCyc RXN-16627
12. oleoyl-[acp] + NAD+ = (2E,9Z)-octadeca-2,9-dienoyl-[acp] + NADH + H+
   enzyme: enoyl-[acyl-carrier-protein] reductase (NADH) (EC 1.3.1.9) [Saccharomyces cerevisiae S288C FAS1; Escherichia coli K-12 fabI; Arabidopsis thaliana MOD1; Bacillus subtilis subsp. subtilis str. 168 fabI]
   note: natural substrates
   ids: MetaCyc RXN-16628
13. (3R)-3-hydroxydodecanoyl-[acp] = (2E)-dodec-2-enoyl-[acp] + H2O
   enzyme: 3-hydroxyacyl-[acyl-carrier-protein] dehydratase (EC 4.2.1.59) [Homo sapiens FASN, HTD2; Mus musculus Fasn; Saccharomyces cerevisiae S288C FAS1; Escherichia coli K-12 fabA, fabZ; Arabidopsis thaliana MTHD; Bacillus subtilis subsp. subtilis str. 168 fabZ]
   note: natural substrates
   ids: MetaCyc RXN-9533
14. (2E)-dodec-2-enoyl-[acp] = (3Z)-dodec-3-enoyl-[acp]
   enzyme: trans-2-decenoyl-[acyl-carrier protein] isomerase (EC 5.3.3.14) [Escherichia coli K-12 fabA]
   note: natural substrates
   ids: MetaCyc RXN-16614
Gene names in square brackets are Swiss-Prot proteins with that EC number.